Organism: Mus musculus

Ligands in cell-cell communication lists:
1. Nts (Neurotensin/neuromedin N): listed by Baccin 2020, Cain 2020, CellChatDB v2, CellTalkDB, ConnectomeDB2025, LIANA mouse consensus, NeuronChatDB, NicheNet v1, OmniPath ligrecextra, Skelly 2018; NTS signalling; secreted signaling; KEGG: mmu04080; Neuropeptide; inferred from the human pair; stimulation; secreted ligand; curators' verdict: not expressed; PMID 24121693, 11801734, 9851594, 16087676, 11723247
2. Copa (Coatomer subunit alpha): listed by Ding 2016, NicheNet v1
3. Agt (Angiotensinogen): listed by NicheNet v1; predicted
4. Anxa1 (Annexin A1): listed by NicheNet v1; predicted
5. App (Amyloid-beta precursor protein): listed by NicheNet v1; predicted
6. Avp (Vasopressin-neurophysin 2-copeptin): listed by NicheNet v1; predicted
7. Cck (Cholecystokinin): listed by NicheNet v1; predicted
8. Edn1 (Endothelin-1): listed by NicheNet v1; predicted
9. Edn2 (Endothelin-2): listed by NicheNet v1; predicted
10. Edn3 (Endothelin-3): listed by NicheNet v1; predicted
11. F2 (Prothrombin): listed by NicheNet v1; predicted
12. Gast (Gastrin): listed by NicheNet v1; predicted
13. Gcg (Pro-glucagon): listed by NicheNet v1; predicted
14. Ghrl (Appetite-regulating hormone): listed by NicheNet v1; predicted
15. Gnrh1 (Progonadoliberin-1): listed by NicheNet v1; predicted
16. Grp (Gastrin-releasing peptide): listed by NicheNet v1; predicted
17. Hcrt (Hypocretin neuropeptide precursor): listed by NicheNet v1; predicted
18. Kiss1 (Metastasis-suppressor KiSS-1): listed by NicheNet v1; predicted
19. Kng1 (Kininogen-1): listed by NicheNet v1; predicted
20. Nmb (Neuromedin-B): listed by NicheNet v1; predicted
21. Nms (Neuromedin-S): listed by NicheNet v1; predicted
22. Nmu (Neuromedin-U): listed by NicheNet v1; predicted
23. Npff (Pro-FMRFamide-related neuropeptide FF): listed by NicheNet v1; predicted
24. Nps (Neuropeptide S): listed by NicheNet v1; predicted
25. Oxt (Oxytocin-neurophysin 1): listed by NicheNet v1; predicted
26. Pmch (Pro-MCH): listed by NicheNet v1; predicted
27. Prok1 (Prokineticin-1): listed by NicheNet v1; predicted
28. Prok2 (Prokineticin-2): listed by NicheNet v1; predicted
29. Qrfp (Orexigenic neuropeptide QRFP): listed by NicheNet v1; predicted
30. Saa1 (Serum amyloid A-1 protein): listed by NicheNet v1; predicted
31. Tac1 (Protachykinin-1): listed by NicheNet v1; predicted
32. Tac2: listed by NicheNet v1; predicted
33. Trh (Pro-thyrotropin-releasing hormone): listed by NicheNet v1; predicted
34. Uts2 (Urotensin-2): listed by NicheNet v1; predicted
35. Uts2b (Urotensin-2B): listed by NicheNet v1; predicted
36. Xcl1 (Lymphotactin): listed by NicheNet v1; predicted

Receptor: Ntsr2
Protein name: Neurotensin receptor type 2